Text mining of the figure suggests these Homo sapiens genes: PAM, CS, PPY

Caption: (a) Synthesis of polyacrylamide/chitosan (PAM/CS) interpenetrating (PAM/CS IPN) hydrogels; (b) polypyrrole was absorbed into the IPN hydrogel, fixed on CS chains, and accumulated in the zone of CS entanglement; (c) polypyrrole (PPy) was polymerized in situ in the hydrogel under the controlling of CS molecular templates; PPy-conductive pathway (purple line) intertwisted along CS chains (purple line), and PPy nanorods aggregated on the chain entanglement zone of CS hydrogels for repairing full thickness defects on rats. (d) Schematics of hydrogel implantation and conductive properties of the hydrogel. (e) H&E (histomorphological evaluation) staining of wound sections after 21 days; S, sample; BV, blood vessel. (f) PPy–PAM/CS hydrogel was connected to a circuit and illuminated an LED; (g) conductivity of the PPy–PAM/CS hydrogel with different contents of PPy [].
Paper: Fundamental Concepts of Hydrogels: Synthesis, Properties, and Their Applications. Shahid Bashir, et al. Polymers (Basel). 2020 Nov;12(11):2702. PMC7697203, F14
Pathway figure: Fundamental Concepts of Hydrogels: Synthesis, Properties, and Their Applications
